AT1G69710, regulator of chromosome condensation and FYVE zinc finger domain-containing protein (Arabidopsis thaliana)

Lipid-related gene in the LIPID MAPS Proteome Database (LMP011241). Gene ID 843307. UniProt F4I287.

Synonyms: T6C23.9; T6C23_9
GO function: metal ion binding (IEA); phospholipid binding (IEA)
GO process: cortical protein anchoring (IEA)
GO component: cell cortex (IEA)
Domains: Brevis radix (BRX) domain; FYVE zinc finger; PH_dom-Mcp5-type; Pleckstrin homology domain; Pleckstrin homology-like domain; Reg_chr_condens; Regulator of chromosome condensation 1/beta-lactamase-inhibitor protein II; Transcription factor BREVIS RADIX, N-terminal domain; Zinc finger, FYVE-related; Zinc finger, FYVE/PHD-type; Zinc finger, RING/FYVE/PHD-type